Clofibrate
Danio rerio, Comparative Toxicogenomics Database, MeSH D002994

Clofibrate results in increased expression of mRNA:
- pparab, pparg (PMID 24880017)

Clofibrate results in increased expression of protein:
- pparab, pparg (PMID 15964169)

Clofibrate affects the activity of protein:
- slco1d1 (PMID 25088042)

Effects on cell and tissue processes:
- Clofibrate results in decreased notochord morphogenesis, in Notochord (PMID 24136191)
